butamben
Tetraodon, Comparative Toxicogenomics Database, MeSH C004605

Interactions in context:
- butamben binds to and results in increased activity of NR1I2 protein (PMID 21291553)
